MNXR160930: Phospholipase A2 (16:0/18:4(6Z,9Z,12Z,15Z)) (phosphatidylcholine)

Reaction: 1-16:0-2-lysophosphatidylcholine + (6Z,9Z,12Z,15Z)-octadecatetraenoate = Phosphatidylcholine(16:0/18:4(6Z,9Z,12Z,15Z)) + H2O
Not balanced or not checked.

The same reaction in each source database:
- BiGG PLA2PC_PALM_STA_c (Phospholipase A2 (16:0/18:4(6Z,9Z,12Z,15Z)) (phosphatidylcholine)): H+ + Stearidonic acid C18:4, n-3 + 1-16:0-2-lysophosphatidylcholine = H2O H2O + Phosphatidylcholine(16:0/18:4(6Z,9Z,12Z,15Z))
